Target: TRIM51
Organism: Homo sapiens
Identifier: Q9BSJ1
Protein name: Tripartite motif-containing protein 51

Regulation collected from pathway and interaction resources:
- BIRC6+RPS27A complex activates TRIM51 [SIGNOR; PMID 34199813]
- BIRC6+UBA52 complex activates TRIM51 [SIGNOR; PMID 34199813]
- BIRC6+UBB complex activates TRIM51 [SIGNOR; PMID 34199813]
- BIRC6+UBC complex activates TRIM51 [SIGNOR; PMID 34199813]
- RPS27A+UBE2A complex activates TRIM51 [SIGNOR; PMID 34199813]
- RPS27A+UBE2B complex activates TRIM51 [SIGNOR; PMID 34199813]
- RPS27A+UBE2C complex activates TRIM51 [SIGNOR; PMID 34199813]
- RPS27A+UBE2D1 complex activates TRIM51 [SIGNOR; PMID 34199813]
- RPS27A+UBE2D2 complex activates TRIM51 [SIGNOR; PMID 34199813]
- RPS27A+UBE2D3 complex activates TRIM51 [SIGNOR; PMID 34199813]
- RPS27A+UBE2D4 complex activates TRIM51 [SIGNOR; PMID 34199813]
- RPS27A+UBE2E1 complex activates TRIM51 [SIGNOR; PMID 34199813]
- RPS27A+UBE2E2 complex activates TRIM51 [SIGNOR; PMID 34199813]
- RPS27A+UBE2E3 complex activates TRIM51 [SIGNOR; PMID 34199813]
- RPS27A+UBE2G1 complex activates TRIM51 [SIGNOR; PMID 34199813]
- RPS27A+UBE2G2 complex activates TRIM51 [SIGNOR; PMID 34199813]
- RPS27A+UBE2H complex activates TRIM51 [SIGNOR; PMID 34199813]
- RPS27A+UBE2I complex activates TRIM51 [SIGNOR; PMID 34199813]
- RPS27A+UBE2J1 complex activates TRIM51 [SIGNOR; PMID 34199813]
- RPS27A+UBE2J2 complex activates TRIM51 [SIGNOR; PMID 34199813]
- RPS27A+UBE2K complex activates TRIM51 [SIGNOR; PMID 34199813]
- RPS27A+UBE2L3 complex activates TRIM51 [SIGNOR; PMID 34199813]
- RPS27A+UBE2L5 complex activates TRIM51 [SIGNOR; PMID 34199813]
- RPS27A+UBE2L6 complex activates TRIM51 [SIGNOR; PMID 34199813]
- RPS27A+UBE2M complex activates TRIM51 [SIGNOR; PMID 34199813]
- RPS27A+UBE2N complex activates TRIM51 [SIGNOR; PMID 34199813]
- RPS27A+UBE2NL complex activates TRIM51 [SIGNOR; PMID 34199813]
- RPS27A+UBE2Q1 complex activates TRIM51 [SIGNOR; PMID 34199813]
- RPS27A+UBE2Q2 complex activates TRIM51 [SIGNOR; PMID 34199813]
- RPS27A+UBE2R2 complex activates TRIM51 [SIGNOR; PMID 34199813]
- RPS27A+UBE2S complex activates TRIM51 [SIGNOR; PMID 34199813]
- RPS27A+UBE2T complex activates TRIM51 [SIGNOR; PMID 34199813]
- RPS27A+UBE2U complex activates TRIM51 [SIGNOR; PMID 34199813]
- RPS27A+UBE2V1 complex activates TRIM51 [SIGNOR; PMID 34199813]
- RPS27A+UBE2V2 complex activates TRIM51 [SIGNOR; PMID 34199813]
- RPS27A+UBE2W complex activates TRIM51 [SIGNOR; PMID 34199813]
- RPS27A+UBE2Z complex activates TRIM51 [SIGNOR; PMID 34199813]
- UBA52+UBE2A complex activates TRIM51 [SIGNOR; PMID 34199813]
- UBA52+UBE2B complex activates TRIM51 [SIGNOR; PMID 34199813]
- UBA52+UBE2C complex activates TRIM51 [SIGNOR; PMID 34199813]
- UBA52+UBE2D1 complex activates TRIM51 [SIGNOR; PMID 34199813]
- UBA52+UBE2D2 complex activates TRIM51 [SIGNOR; PMID 34199813]
- UBA52+UBE2D3 complex activates TRIM51 [SIGNOR; PMID 34199813]
- UBA52+UBE2D4 complex activates TRIM51 [SIGNOR; PMID 34199813]
- UBA52+UBE2E1 complex activates TRIM51 [SIGNOR; PMID 34199813]
- UBA52+UBE2E2 complex activates TRIM51 [SIGNOR; PMID 34199813]
- UBA52+UBE2E3 complex activates TRIM51 [SIGNOR; PMID 34199813]
- UBA52+UBE2G1 complex activates TRIM51 [SIGNOR; PMID 34199813]
- UBA52+UBE2G2 complex activates TRIM51 [SIGNOR; PMID 34199813]
- UBA52+UBE2H complex activates TRIM51 [SIGNOR; PMID 34199813]
- UBA52+UBE2I complex activates TRIM51 [SIGNOR; PMID 34199813]
- UBA52+UBE2J1 complex activates TRIM51 [SIGNOR; PMID 34199813]
- UBA52+UBE2J2 complex activates TRIM51 [SIGNOR; PMID 34199813]
- UBA52+UBE2K complex activates TRIM51 [SIGNOR; PMID 34199813]
- UBA52+UBE2L3 complex activates TRIM51 [SIGNOR; PMID 34199813]
- UBA52+UBE2L5 complex activates TRIM51 [SIGNOR; PMID 34199813]
- UBA52+UBE2L6 complex activates TRIM51 [SIGNOR; PMID 34199813]
- UBA52+UBE2M complex activates TRIM51 [SIGNOR; PMID 34199813]
- UBA52+UBE2N complex activates TRIM51 [SIGNOR; PMID 34199813]
- UBA52+UBE2NL complex activates TRIM51 [SIGNOR; PMID 34199813]
- UBA52+UBE2Q1 complex activates TRIM51 [SIGNOR; PMID 34199813]
- UBA52+UBE2Q2 complex activates TRIM51 [SIGNOR; PMID 34199813]
- UBA52+UBE2R2 complex activates TRIM51 [SIGNOR; PMID 34199813]
- UBA52+UBE2S complex activates TRIM51 [SIGNOR; PMID 34199813]
- UBA52+UBE2T complex activates TRIM51 [SIGNOR; PMID 34199813]
- UBA52+UBE2U complex activates TRIM51 [SIGNOR; PMID 34199813]
- UBA52+UBE2V1 complex activates TRIM51 [SIGNOR; PMID 34199813]
- UBA52+UBE2V2 complex activates TRIM51 [SIGNOR; PMID 34199813]
- UBA52+UBE2W complex activates TRIM51 [SIGNOR; PMID 34199813]
- UBA52+UBE2Z complex activates TRIM51 [SIGNOR; PMID 34199813]
- UBB+UBE2A complex activates TRIM51 [SIGNOR; PMID 34199813]
- UBB+UBE2B complex activates TRIM51 [SIGNOR; PMID 34199813]
- UBB+UBE2C complex activates TRIM51 [SIGNOR; PMID 34199813]
- UBB+UBE2D1 complex activates TRIM51 [SIGNOR; PMID 34199813]
- UBB+UBE2D2 complex activates TRIM51 [SIGNOR; PMID 34199813]
- UBB+UBE2D3 complex activates TRIM51 [SIGNOR; PMID 34199813]
- UBB+UBE2D4 complex activates TRIM51 [SIGNOR; PMID 34199813]
- UBB+UBE2E1 complex activates TRIM51 [SIGNOR; PMID 34199813]
- UBB+UBE2E2 complex activates TRIM51 [SIGNOR; PMID 34199813]
- UBB+UBE2E3 complex activates TRIM51 [SIGNOR; PMID 34199813]
- UBB+UBE2G1 complex activates TRIM51 [SIGNOR; PMID 34199813]
- UBB+UBE2G2 complex activates TRIM51 [SIGNOR; PMID 34199813]
- UBB+UBE2H complex activates TRIM51 [SIGNOR; PMID 34199813]
- UBB+UBE2I complex activates TRIM51 [SIGNOR; PMID 34199813]
- UBB+UBE2J1 complex activates TRIM51 [SIGNOR; PMID 34199813]
- UBB+UBE2J2 complex activates TRIM51 [SIGNOR; PMID 34199813]
- UBB+UBE2K complex activates TRIM51 [SIGNOR; PMID 34199813]
- UBB+UBE2L3 complex activates TRIM51 [SIGNOR; PMID 34199813]
- UBB+UBE2L5 complex activates TRIM51 [SIGNOR; PMID 34199813]
- UBB+UBE2L6 complex activates TRIM51 [SIGNOR; PMID 34199813]
- UBB+UBE2M complex activates TRIM51 [SIGNOR; PMID 34199813]
- UBB+UBE2N complex activates TRIM51 [SIGNOR; PMID 34199813]
- UBB+UBE2NL complex activates TRIM51 [SIGNOR; PMID 34199813]
- UBB+UBE2Q1 complex activates TRIM51 [SIGNOR; PMID 34199813]
- UBB+UBE2Q2 complex activates TRIM51 [SIGNOR; PMID 34199813]
- UBB+UBE2R2 complex activates TRIM51 [SIGNOR; PMID 34199813]
- UBB+UBE2S complex activates TRIM51 [SIGNOR; PMID 34199813]
- UBB+UBE2T complex activates TRIM51 [SIGNOR; PMID 34199813]
- UBB+UBE2U complex activates TRIM51 [SIGNOR; PMID 34199813]
- UBB+UBE2V1 complex activates TRIM51 [SIGNOR; PMID 34199813]
- UBB+UBE2V2 complex activates TRIM51 [SIGNOR; PMID 34199813]
- UBB+UBE2W complex activates TRIM51 [SIGNOR; PMID 34199813]
- UBB+UBE2Z complex activates TRIM51 [SIGNOR; PMID 34199813]
- UBC+UBE2A complex activates TRIM51 [SIGNOR; PMID 34199813]
- UBC+UBE2B complex activates TRIM51 [SIGNOR; PMID 34199813]
- UBC+UBE2C complex activates TRIM51 [SIGNOR; PMID 34199813]
- UBC+UBE2D1 complex activates TRIM51 [SIGNOR; PMID 34199813]
- UBC+UBE2D2 complex activates TRIM51 [SIGNOR; PMID 34199813]
- UBC+UBE2D3 complex activates TRIM51 [SIGNOR; PMID 34199813]
- UBC+UBE2D4 complex activates TRIM51 [SIGNOR; PMID 34199813]
- UBC+UBE2E1 complex activates TRIM51 [SIGNOR; PMID 34199813]
- UBC+UBE2E2 complex activates TRIM51 [SIGNOR; PMID 34199813]
- UBC+UBE2E3 complex activates TRIM51 [SIGNOR; PMID 34199813]
- UBC+UBE2G1 complex activates TRIM51 [SIGNOR; PMID 34199813]
- UBC+UBE2G2 complex activates TRIM51 [SIGNOR; PMID 34199813]
- UBC+UBE2H complex activates TRIM51 [SIGNOR; PMID 34199813]
- UBC+UBE2I complex activates TRIM51 [SIGNOR; PMID 34199813]
- UBC+UBE2J1 complex activates TRIM51 [SIGNOR; PMID 34199813]
- UBC+UBE2J2 complex activates TRIM51 [SIGNOR; PMID 34199813]
- UBC+UBE2K complex activates TRIM51 [SIGNOR; PMID 34199813]
- UBC+UBE2L3 complex activates TRIM51 [SIGNOR; PMID 34199813]
- UBC+UBE2L5 complex activates TRIM51 [SIGNOR; PMID 34199813]
- UBC+UBE2L6 complex activates TRIM51 [SIGNOR; PMID 34199813]
- UBC+UBE2M complex activates TRIM51 [SIGNOR; PMID 34199813]
- UBC+UBE2N complex activates TRIM51 [SIGNOR; PMID 34199813]
- UBC+UBE2NL complex activates TRIM51 [SIGNOR; PMID 34199813]
- UBC+UBE2Q1 complex activates TRIM51 [SIGNOR; PMID 34199813]
- UBC+UBE2Q2 complex activates TRIM51 [SIGNOR; PMID 34199813]
- UBC+UBE2R2 complex activates TRIM51 [SIGNOR; PMID 34199813]
- UBC+UBE2S complex activates TRIM51 [SIGNOR; PMID 34199813]
- UBC+UBE2T complex activates TRIM51 [SIGNOR; PMID 34199813]
- UBC+UBE2U complex activates TRIM51 [SIGNOR; PMID 34199813]
- UBC+UBE2V1 complex activates TRIM51 [SIGNOR; PMID 34199813]
- UBC+UBE2V2 complex activates TRIM51 [SIGNOR; PMID 34199813]
- UBC+UBE2W complex activates TRIM51 [SIGNOR; PMID 34199813]
- UBC+UBE2Z complex activates TRIM51 [SIGNOR; PMID 34199813]
- E2F4 (Transcription factor E2F4) regulates transcription of TRIM51 [HTRIdb; PMID 17531812]
- Binding partners, no direction known: MAGEA11 [HPRD, SPIKE; PMID 16189514]; RNF40 [HPRD, SPIKE; PMID 16189514]; SPRY2 [HPRD, SPIKE; PMID 16189514]

Intercellular roles and location: intracellular